Pathway: CTP biosynthesis via de novo pathway
Organism: Burkholderia cenocepacia (strain HI2424)

Class: Pyrimidine metabolism

Sub-pathway: UDP from UMP (UMPK route)
Step 1 of 1: Uridylate kinase, gene pyrH (Bcen2424_2017), UniProt A0K8E1, EC 2.7.4.22
  UMP + ATP = UDP + ADP [RHEA:24400]
  Regulation: Inhibited by UTP.
  Location: Cytoplasm
  Evidence for the pathway: by sequence model

Sub-pathway: CTP from UDP
Step 2 of 2: CTP synthase, gene pyrG (Bcen2424_2109), UniProt A0K8N3, EC 6.3.4.2
  UTP + L-glutamine + ATP + H2O = CTP + L-glutamate + ADP + phosphate + 2 H(+) [RHEA:26426]
  L-glutamine + H2O = L-glutamate + NH4(+) [RHEA:15889]
  UTP + NH4(+) + ATP = CTP + ADP + phosphate + 2 H(+) [RHEA:16597]
  Regulation: Allosterically activated by GTP, when glutamine is the substrate; GTP has no effect on the reaction when ammonia is the substrate. The allosteric effector GTP functions by stabilizing the protein conformation that binds the tetrahedral intermediate(s) formed during glutamine hydrolysis. Inhibited by the product CTP, via allosteric rather than competitive inhibition.
  Function: Catalyzes the ATP-dependent amination of UTP to CTP with either L-glutamine or ammonia as the source of nitrogen. Regulates intracellular CTP levels through interactions with the four ribonucleotide triphosphates.
  Evidence for the pathway: by sequence model
